Reaction: 2 NADH (MNXM10) + (S)-3-(imidazol-5-yl)lactate (MNXM732015) = Imidazolyl propanediol (MNXM167982) + 2 NAD(+) (MNXM8) + H2O (WATER)
Not balanced or not checked.

The same reaction in each source database:
- SABIO-RK: 2 NAD+ + H2O + Imidazolyl propanediol = 2 NADH + 2 H+ + Imidazole lactate

Names: histidinol dehydrogenase
EC numbers: 1.1.1.23 (histidinol dehydrogenase)
Source identifiers: SABIO-RK 10568
MetaNetX MNXR129837
